Estradiol (part 2 of 36)
Homo sapiens, Comparative Toxicogenomics Database, MeSH D004958

- OVOL2, PAIP2, PALM3, PALMD, PAN2, PARP10, PARP8, PBOV1, PBXIP1, PCDHB11, PCDHB14, PCED1B, PCGEM1, PCMTD1, PCMTD2, PCOLCE, PCP2, PCSK4, PDE1A, PDE4B, PDE6C, PDGFA-DT, PDK2, PGM5, PGPEP1, PHF21A, PHLDB1, PIDD1, PIF1, PIGV, PIK3IP1, PKD1L2, PLA2G10, PLA2G6, PLCD1, PLEKHM3, PLIN2, PLLP, PMEL, PMM1, PNPLA7, POU2F3, PPOX, PPP1R13L, PPP4R3C, PRANCR, PRDM10, PRKD1, PRMT2, PROCA1, PRR15, PRR27, PRSS16, PRX, PSD3, PSRC1, PTPRCAP, PUS10, QPRT, RAB11B-AS1, RAB26, RAB27B, RAB3D, RABEP2, RAD54B, RAPGEF3, RAPSN, RARG, RASA4, RASSF2, RBBP8NL, RBFOX1, RETREG3, RFX2, RFX3, RGL2, RHO, RHOXF1, RIBC1, RILPL2, RIMS3, RIN2, RNF32-DT, RPL13AP17, RSRP1, RTN2, RUNDC3B, RWDD2A, S100P, SAMD11, SAMSN1, SAP25, SEC16B, SELENOH, SEMA3D, SEMA6C, SEMA6D, SEPSECS, SEPSECS-DT, SEPTIN4, SERGEF, SERPINI1, SERTAD4-AS1, SESN1, SESN3, SGSM1, SH2D4B, SH2D6, SHC2, SHF, SHLD1, SIM1, SIX2, SLC11A1, SLC12A1, SLC25A27, SLC29A3, SLC2A10, SLC35A1, SLC38A8, SLC8A1, SLC9A4, SLITRK5, SLITRK6, SNHG18, SNHG7, SNX33, SOCS2, SOX30, SPACA6, SPACDR, SPAG11A, SPC24, SPDEF, SPINK5, SPIRE2, SPSB3, SREBF1, SSR4P1, SSTR5, SSTR5-AS1, STAT2, STK3, STK38, STON1, SULF1, SUMF1, SUOX, SV2B, SWT1 (PMID 31614463)
- SYF2, SYNE1, SYTL1, TAF6L, TAPT1-AS1, TBC1D17, TBX6, TCEAL8, TCF7L1, TCP11L2, TDH, TDRD5, TEAD2, TENT5B, TESK2, THAP2, THAP8, THBS3, THEM5, TIA1, TINAGL1, TIPARP-AS1, TLCD3B, TLCD5, TLE1, TMBIM1, TMEM101, TMEM117, TMEM125, TMEM135, TMEM150C, TMEM187, TMEM220-AS1, TMEM229A, TMEM252, TMEM37, TMEM89, TMEM91, TMPO-AS1, TMSB15A, TMUB2, TNK2, TOB1-AS1, TOLLIP-DT, TPGS1, TPM2, TRAFD1, TRAM2-AS1, TRERF1, TREX1, TRIL, TRIM45, TRIM5, TRIM63, TRIQK, TRMT1L, TSC22D4, TSPAN10, TSPAN9, TSPOAP1-AS1, TSSK3, TTC33, TXNIP, UBA5, UBXN6, UPK3B, USP27X-DT, VAMP5, VAT1L, VAV3, VEGFC, VIPR2, VLDLR, VMO1, VPS37D, VPS9D1, WASHC2C, WASHC2EP, WEE2-AS1, WFDC10A, WFDC13, WNT10A, WNT5A, XRCC1, YPEL1, YPEL2, ZC3H6, ZDHHC1, ZDHHC12-DT, ZDHHC8BP, ZFP14, ZFTA, ZFYVE1, ZIC3, ZNF182, ZNF213-AS1, ZNF219, ZNF230, ZNF230-DT, ZNF277, ZNF345, ZNF358, ZNF444, ZNF446, ZNF467, ZNF524, ZNF580, ZNF594-DT, ZNF688, ZNF704, ZNF784, ZNF818P, ZNF837, ZNF846, ZNF862 (PMID 31614463)
- ACYP2, ADD3, AGR2, AKIP1, ALKBH7, ANAPC11, ANAPC16, APOBEC3B, ARL6IP5, ART5, ATP5F1E, ATP5F1EP2, ATP5IF1, ATP5MF, ATP5MK, ATP5PD, ATP5PF, B2M, BACC1, BDH2, BET1, BEX2, BEX3, BLOC1S1, BNIP3L, BOLA1, BRI3, C11orf52, C12orf57, C15orf62, C18orf32, C1orf210, C2orf76, C4orf33, CALCOCO1, CALY, CASP6, CCNA1, CCNDBP1, CD9, CDKN2D, CENPS, CENPU, CENPW, CEP15, CEP57, CETN2, CHMP2A, CHMP5, CHN2, CKLF, CLDN16, CLDN9, CMC1, COMMD3, COMMD6, COX17, COX5B, COX6A1, COX6C, COX7B, COX7C, COXFA4, CRABP2, CREB3L4, CREM, CRIP1, CTSF, CYTOR, DBP, DDIT4, DDT, DNAJC17, DNAJC22, DPM3, DPY30, DYNLT2B, EIF1B, ENPP5, ENSA, ETFRF1, EVA1B, FABP6, FAM107A, FAM47E, FAS, FGFR2, FKBP3, FLOT1, FMC1, FNDC11, FOLH1B, GCHFR, GLIS3-AS1, GLRX, GPX4, GSTA1, GSTK1, GSTT1, H2BC5, HAUS4, HBP1, HES6, HMGB2, HMGCL, HMGN3, HMMR, HOXB6, HOXB7, HSBP1L1, HSD17B11, HSD17B7, IAH1, ID1, IFI27L2, IFT22, IFT25, IFT88, IGFBP3, IKBIP, IL15, ING4, IP6K2, IP6K3, IQSEC2, ITGB6, JUNB, KRCC1, KRT10, KRT17, KRT18, KRT18P55, KRT5, KRT6A, KRT6B, KRT6C, KYAT3, LGALS1, LIN37, LINC02870, LMCD1, LNX1, LRATD2, LRRC17, LSM2, MAL, MCTP1, MED11, MEOX1, METTL18 (PMID 23019147)
- MGST3, MMP23A, MMUT, MND1, MORN2, MPLKIP, MRPL33, MRPL40, MRPS21, MRPS33, MT1F, MTIF3, MXD3, MYL12B, MYL6, NAA38, NAT1, NDUFA2, NDUFA3, NDUFB11, NDUFB2, NDUFB4, NDUFB5, NDUFB6, NDUFC1, NENF, NICOL1, NIT1, NOXA1, NRARP, NTNG1, NUPR1, NUSAP1, OCIAD2, OPTN, PCLAF, PDE6D, PEX2, PFDN5, PIGC, PLA2G3, PLAU, PLGRKT, PLPP5, PNPLA8, PNRC1, PPA2, PPFIBP2, PPIAL4A, PPM1M, PRB3, PRDX2, PRODH, PRR15L, PRSS2, PRSS8, PSENEN, PSME1, PTTG3P, RAB4B, RABGAP1L, RARRES2, RASGEF1B, RBKS, RBP1, RBP7, RBX1, RFC4, RFXANK, RGCC, RGS3, RMI2, RNF181, RNFT1, RPA3, RPL13AP20, RPL13AP3, RPL13AP5, RPL13AP6, RPL22L1, RPL23, RPL23P8, RPL24, RPL32, RPL34, RPL35A, RPL36, RPL36A, RPL36AL, RPL37A, RPL38, RPL39L, RPLP2, RPP25L, RPS13, RPS14, RPS16, RPS20, RPS21, RPS27, RPS27A, RPS27L, RPS29, RPS7, RPS9, RWDD3, S100A1, S100A10, S100A13, S100A16, S100A2, S100A4, S100A6, S1PR5, SAT2, SCAND1, SCEL, SCOC, SCX, SDC4, SDHAF4, SEC61G, SELENOK, SELENOM, SERF2, SERPINB1, SFN, SFR1, SLC26A7, SLC6A20, SLIRP, SLPI, SMCO2, SMCO4, SMIM14, SMIM19, SNAPIN, SNHG29, SNHG6, SPAG16, ST20, STARD5, STMN1, STX8, STXBP6, SULT1C2, SUMO1, SUMO1P1, SVBP, TCEAL9 (PMID 23019147)
- TCL1B, THYN1, TMEM116, TMEM134, TMEM139, TMEM14A, TMEM14C, TMEM256, TMEM42, TMEM60, TMEM92, TMEM98, TMSB10, TMT1A, TMTC1, TNFAIP8, TP53TG1, TPK1, TPRKB, TPT1, TRAPPC6A, TRIM43, TRIM43B, TRIOBP, TSC22D3, TSPAN12, TSTD1, TTC32, UBALD2, UBB, UBE2T, UBL5, YBEY, YPEL3, ZBED2, TSLIG1, ZFAND6, ZFAS1, ZFYVE19, ZNF226, ZNF32, ZNF608, ZNF627, ZNF821 (PMID 23019147)
- AADAC, AASS, ABCA1, ABCA8, ABCB4, ABCC6, ABCG5, ABCG8, ABRACL, ACMSD, ACSL5, ACSM3, ACSM5, ADH1A, ADH1B, ADH1C, ADH4, ADH6, AFM, AGXT, AGXT2, AKR1C4, AKR1D1, ALDH8A1, ALDOB, ALDOC, AMACR, AMIGO2, ANG, ANGPTL3, ANKRD1, ANXA10, APCS, APOA5, ARG1, ART4, BAAT, BBOX1, BDH1, BLNK, BTNL8, C1orf226, C20orf204, C4BPA, C4BPB, C8G, CA9, CALML4, CARD6, CASP1, CASP2, CCDC170, CCL15, CD1D, CDC20B, CDH1, CDO1, CEBPA, CFB, CGN, CIDEB, CLRN3, CPS1, CPT2, CREB3L3, CTSO, CXCL2, CYP2A7, CYP2B7P, CYP2C8, CYP2E1, CYP4F2, CYP4X1, CYP7A1, CYP8B1, DAO, DEPDC7, DGAT2, DICER1, DIO1, DKK1, EBP, EDN2, EGLN3, EHHADH, ERBB3, ERP27, ESPN, ETNK2, F11, F13B, FABP1, FAM13A, FASN, FETUB, FGA, FILIP1L, FMO5, FRAT1, FREM2, FXYD1, FYN, G0S2, G6PC1, GALM, GAS2, GATM, GBA3, GIPC2, GJB1, GLDC, GLS2, GLYAT, GNL3L, GNMT, GPAM, GPD1, GPX2, GRAMD2B, GRB7, GRTP1, GYS2, HABP2, HAL, HAMP, HAO1, HAO2, HEATR3, HJV, HK2, HLF, HMGCS2, HPD, HPGD, HRG, HSD17B2, HSD17B6, ID2, IFIT1, INHBE, IRF6, ISM2, KCNJ16, KHK, KLKB1, KNG1, KRT222, KRT23, KRTAP3-1, LBP (PMID 20106945)
- LEAP2, LINC00261, LIPG, LMNB1, LOX, LRRC31, MANEA, MAT1A, MBL2, MFSD2A, MOGAT1, MTTP, MTUS1, NAT2, NEB, NKD1, NR1H4, NR5A2, NRTN, OTC, PAH, PANK1, PARP9, PBK, PBLD, PCK1, PCSK9, PDK4, PEG10, PFKFB1, PFKFB3, PFKFB4, PGLYRP2, PIPOX, PITX2, PKLR, PLG, PNPLA3, PON1, PPP1R1A, PPP1R3B, PRAMEF11, PROX1, RAB3C, RAPGEF4, RDH16, RNASE4, RNF125, RNF43, RORC, RRM2, SAA4, SCN1A, SEMA4G, SERPINA10, SERPINA7, SERPIND1, SERPINF2, SGK1, SH3PXD2A, SLC10A1, SLC14A1, SLC16A10, SLC16A6, SLC17A2, SLC17A4, SLC1A2, SLC22A1, SLC22A3, SLC22A7, SLC23A1, SLC25A20, SLC26A3, SLC26A6, SLC2A2, SLC2A3, SLC30A10, SLC37A4, SLC38A11, SLC38A3, SLC38A4, SLC39A10, SLC6A1, SLC6A12, SLC6A14, SLC7A5, SLCO2B1, SMIM3, SMPX, SORBS2, SOWAHA, SOX18, SPARCL1, SPP2, SRD5A2, SRRM2, ST6GAL1, SULT2A1, SUSD3, SYT1, TAT, TBC1D24, TDO2, TFF1, THNSL2, THRSP, TM4SF4, TM6SF2, TMEM106A, TMEM44, TMEM86B, TNFSF10, TNS1, TP53INP2, TRHDE, TTC39C, TTPA, TUBB1, UGT2B4, UGT3A1, UNC5CL, UPK3A, VIL1, VSNL1, ZCCHC2 (PMID 20106945)
- ABCG1, ADGRL1, AKAP13, ANKIB1, ARRDC3, ASAP1, ATP8B1, AUTS2, CSRNP1, B3GNT5, BICDL1, BMERB1, BMF, BRWD1, BTBD7, CARM1, CCN1, CD55, CDS1, CLDN1, CLTRN, CNOT2, COL5A1, CWC27, CYRIB, DAAM1, DBN1, DENND1B, DLGAP4, DOCK8, DOP1B, DTNA, DUSP1, DUSP10, DUSP8, EDN1, EIF2AK3, ERRFI1, EXT1, FAM110C, FAM43A, FGFR1, FOS, FOXO3, FSCN1, FZD7, GABPB2, GADD45B, GDF15, GTF2H3, GULP1, H2AC11, H2AC15, H2BC4, H3-3B, H3C4, HELZ2, HES1, IER5, IGDCC3, IRS2, ITPR1, JUN, KLF5, KLF6, KLRG2, KMT2A, KMT2E, KPNA3, KRABD4, KTN1, LACTB, LARP6, LEPR, LGALS8, LIMCH1, LPP, LTBP1, MAP1B, MEIS3P1, MPHOSPH8, MSX2, MYLIP, NANOS1, NCOA1, NCOA7, NEAT1, NEDD4L, NFATC2IP, NFIB, NFIL3, NFKBIZ, NPAS3, NR2F2, OGA, OXTR, PALLD, PARVA, PDLIM1, PHF20L1, PIK3C2A, PLXNA1, PNISR, POLL, PRRC2C, PRSS23, PTPN21, RBBP6, RBM41, RBMS1, RHBDF1, RMDN2, RNF144B, RNF145, RSF1, RSU1, S1PR3, SALL4, SAT1, SELENOP, SESN2, SH3BGRL, SHISA2, SLC12A8, SLC17A5, SLC26A11, SMAD3, SMARCC2, SNN, SNX9, SOX9, SPART, SPRED2, SRI, SRP72, SRSF5, STON2, STRN3, SYDE2, SYNGR3, TADA2B, TCAF1, TCF7L2, TIMP2, TM4SF1, TMEM45B, TMEM87A, TNFRSF21, TRIB1, UBE2D2 (PMID 19167446)
- UBE2QL1, VEGFA, WWC3, ZDHHC7, ZFP36L2, ZKSCAN1, ZNF84, ZNF91 (PMID 19167446)
- ACO1, ADAMTS9, ANKEF1, ATP11B, ATP2B1, ATP8B2, BAG3, CAB39L, CACNB2, COL12A1, CRYBG1, DCAF4, DIPK2A, EFNA5, ENTPD1, EVL, FAM107B, FAM234B, SACK1B, FAT1, FBP1, FUT9, FZD8, GALC, GDPD3, GPER1, HERC3, HIPK2, HSD17B14, IRX3, ISYNA1, KITLG, KYNU, LIFR, LLGL2, LMO3, LPGAT1, MAN1A1, MAOA, MAPK4, MBNL3, MGAT4A, MMD, MMP16, MSMB, MYCBP2, NCAM2, NPNT, NR3C1, NR4A2, ODC1, OGFRL1, P2RX4, PARM1, PBX3, PCDH10, PCDH19, PCDH7, PDGFRL, PDS5B, PLXDC2, PPDPF, PPP3CA, PRDM4, PREX1, PTGER4, PTPN18, RAB30, RHOB, RHOBTB3, SCUBE2, SEMA3A, SLC25A30, SLC43A2, SLC7A2, SLIT1, SMPDL3A, SPATA7, STXBP1, SYCP2, TFPI, THOC6, TMEM47, TRGV9, UBE2E2, WIPF1, ZNF480, ZNF730, ZNF83 (PMID 21185374)
- ABCB1, ADCY6, ANK3, ARHGAP29, ARHGEF6, ARID5B, ATXN1, AXIN2, BMPR1B, BTG2, CACHD1, CASK, CBLB, CCDC83, CDKN2B, CDYL2, CEMIP, CLMN, CRIM1, CSGALNACT1, DSC2, DZIP3, EFR3B, ELF5, ELL2, ENPP1, EPAS1, EPHA4, F2RL1, FBXO32, FUT8-AS1, FXYD3, GALNT10, HDAC5, IGSF5, INPP4B, KANSL1L, KRT20, LATS2, LIPH, LMO7, MYADM, NFATC2, NHS, NME7, NT5E, NVL, OSBPL6, PACSIN1, PAPSS2, PAWR, PGM2L1, PLEKHH2, PPARA, PXN, RASD1, RND1, RND3, SEMA4B, SFMBT2, SLC31A2, SPATA17, STARD4, STAU2, SYTL2, TBC1D8, TMPRSS2, UTRN, VMP1, WNT3 (PMID 24758408)
- ABCA12, ACKR3, ADGRG6, ADIPOR2, AKR1C3, ALCAM, ALDH4A1, ARHGEF26, BCAM, BIK, CACNG4, CAV1, CAV2, CDH11, CITED2, CLU, CROT, CTNND2, CXCR4, CYP26B1, DRAM1, EFEMP1, EFHD1, FAM110B, FAM149A, FN1, GFRA1, GHR, GPNMB, HEBP1, HOPX, IGFBP2, JAK2, KCNJ8, LDLRAD4, LDOC1, LIN7A, LXN, LYN, MATN2, MB, MCCC2, PCP4, PIP5K1B, PMP22, PPP1R3C, PSCA, QKI, RARA, RBL2, REEP1, RPRM, SGCG, SLC24A3, SLC26A2, SYBU, TBC1D1, TBC1D9, TENM3, THBS1, TRAM2, TRGC1, TRGC2, TTC12, ZBTB10 (PMID 19619570)
- AIFM1, AKT1, APAF1, ATF5, BAD, BAK1, BCL3, BOK, BRCA1, CASP7, CASP9, CD5, CHEK2, DAP, DDAH2, F2, FAIM2, GPX1, HMGB1, IFI6, INHA, LCK, MADD, MAPK1, MAPK8IP2, MOAP1, MTCH1, MX1, MYBL2, NME3, NOL3, NOX5, PAX7, PLEKHF1, PRKAA1, PRLR, PROP1, RIPK1, SOCS3, STAT1, TRADD, TRAF2, TRAIP, VCP, ZNF443 (PMID 23373633)
- ATF3, ATP1B1, BASP1, BHLHE40, BTG1, CAMK2N1, CDK2AP2, CDKN1A, CDKN2C, CDKN3, CEBPD, CLDN4, CYP1B1, EFNB2, ETS2, GADD45A, GPRC5A, H2AC6, H2BC21, ID3, JUP, KRAS, L1CAM, MXD4, MYH6, NCOA3, NEDD9, PLPP2, PLPP3, PMEPA1, POLD4, SLC7A11, SOX2, SOX4, SQSTM1, STEAP1, TCF25, TGFB2, TIMP3, TRIM16, UGT1A3, YPEL5, ZFP36L1 (PMID 16474171)
- AKAP1, AP3B1, APLF, BCAR1, BDNF, C3, CCNB2, CCNE2, CDK1, CKB, CTBP1, FOXA1, FOXM1, HSP90AA1, IGFBP1, KIF20A, LPL, LTF, MAFF, MTA1, NCOR1, NR0B2, PELP1, PRC1, RALA, S100A5, SAFB, SPP1, TCIM, TGFA, VDR, WNT4 (PMID 31646340)
- AOC1, CLDN8, CRYBG2, CYSRT1, DDIT4L, DSC1, DSG3, EPHB3, IDO1, IGSF9, IL1RN, IL34, IL36RN, KRTAP2-3, LINC01133, LINC01559, LRRC4, MFAP2, MIR1305, MIR26A2, MIR326, MIR3679, MIR5008, MIR582, MIR6765, MIR6795, MIRLET7A2, ODAPH, PRDM1, RNF224, TCAM1P, UNC5B-AS1 (PMID 36828454)
- ANGPT1, APLP2, BAZ2A, BRK1, CD58, CLPTM1, DRG2, EPHB4, ERCC2, FAM168A, FANCC, GBP1, GSS, HM13, KRT8, MED20, MTHFD1, NMT1, PA2G4, PIK3R2, PLEC, PZP, SMARCA4, SMG1, SURF4, TELO2 (PMID 16705744)
- AKR1B10, ANGPTL4, ANXA3, AQP3, ARL4D, ATP6V0A4, BBC3, CAPN13, CASC15, CEACAM6, CST6, ENC1, GSAP, KRT86, NDRG1, NTN4, RIPK4, SH3TC2, SRPX, ST8SIA4, TGM1, TMEM88 (PMID 25321415)
- CHST5, CHST6, CHST7, CYP2F1, CYP3A7, CYP4F3, GSTP1, GSTT2, MGST1, MT1A, MT1E, MT1G, MT1H, MT1L, MT1X, MT2A, TPMT (PMID 17982697)
- DAPK1, DUSP4, ELF3, GRB14, IDS, IL1R1, MME, PLK2, PSAP, PTPN13, RANBP3, SUFU, TGFB3, TIMP1, TNFRSF11B, TP53INP1 (PMID 16202921)
- MIR10B, MIR139, MIR323B, MIR33A, MIR34B, MIR34C, MIR518E, MIR518F, MIR519D, MIR520H, MIR526B, MIR551B, MIR564, MIR624, MIR629, MIR656 (PMID 22113133)
- ALPK2, ANKRD37, APRG1, BCL2L1, GBE1, GOLIM4, GUSBP11, H3C3, KIR2DL3, NFAT5, RORA, SLC16A3, SLC22A9, TMEM140, UHMK1 (PMID 21632981)
- MIR1226, MIR1228, MIR141, MIR149, MIR150, MIR330, MIR518C, MIR595, MIR612, MIR615, MIR638, MIR654, MIR671, MIR92B, RNU11 (PMID 24877718)
- ATP2A3, CEACAM3, EIF5A, ELAC2, ETFB, HPS5, IER3, NOP56, NR1H2, OSBP2, PRKDC, PTPRO, SAP18, SEC16A (PMID 15223131)
- ACTG1, CALM2, CKS1B, MT-CO2, FAU, FTH1, GNAS, KLF10, NUP133, RPL41, RPLP0, RPS15A, RPS17 (PMID 11179685)
- CCNB1, CDK2, CHUK, DLK1, ETS1, HSPA5, MAP2K3, MAPK7, MAPK9, MKNK1, NFATC4, PAK1, RPL13A (PMID 23094148)
- ABCC3, ABCC5, CCN3, CSTA, EFNA1, ERBB2, MMP15, TACC1, UGT1A1, ZNF217 (PMID 15072547)
- APLN, HDAC8, HDAC9, KMT2C, KMT5B, SETD5, SIRT1, SIRT2, SMYD2, SMYD3 (PMID 32030086)
- DDX17, EPHA3, IFI44L, ITGBL1, KLF12, MBNL1, MMP1, POSTN, RGS5, TRIO (PMID 21795739)
- APOD, ARNT2, CD24, CLSTN1, CTSH, ELOB, FLNC, ILRUN, NR4A1 (PMID 16514628)
- DNMT1, DNMT3A, EHMT1, HDAC3, HDAC7, MBD1, MBD4, MECP2 (PMID 22952798)
- MIR135B, MIR200B, MIR369, MIR501, MIR502, MIR532, MIR660, MIR766 (PMID 22950660)
- ACTG2, EVI2B, FABP4, IL13RA2, IL18, MMP3, TNFAIP6 (PMID 25878060)
- ALAD, CCNG2, DYRK2, PIK3R3, PLEKHF2, SSBP2, TFAP2A (PMID 26865669)
- CCL20, CXCL3, CXCL8, FST, IL1B, IL24, SERPINB2 (PMID 16298037)
- ERCC1, MLH1, MLH3, MSH2, MSH6, PMS2, XPC (PMID 22082530)
- ADAM22, BLZF1, PDE5A, PLA2G7, RASEF, TNFRSF25 (PMID 19429434)
- AGTR1, ARHGDIA, ENO2, IGFBP5, SELENBP1, SLC12A2 (PMID 15159206)
- AP5M1, CASD1, CNOT7, RNF139, TSC22D1, VBP1 (PMID 21453500)
- BID, BIRC5, CARD10, LTBR, MCL1, TNFRSF12A (PMID 19426747)
- CCL21, LEFTY1, NOVA1, SLC3A1, TCEA2, TWIST1 (PMID 18692832)
- CCNG1, HDAC1, HSPA6, MAPK8, RAF1, RRAS (PMID 16029874)
- GRIN1, LPO, MTOR, OLIG2, SHANK2, SLC6A4 (PMID 34748853)
- MIR15B, MIR16-1, MIR26B, MIR27B, MIRLET7C, MIRLET7G (PMID 22403704)
- CBX1, ENO3, PRKCD, SCD, TP53I11 (PMID 15757668)
- ADRA1D, DUSP9, ERICH1, PDE4C (PMID 15849065)
- ALDH1A3, IGFBPL1, PRICKLE2-AS3, SEMA5A (PMID 28591870)
- MIR1260B, MIR197, MIR20B, MIR4701 (PMID 30328349)
- ADM, RAB11FIP1, UBD (PMID 17121429)
- BCAS3, GATA3, PHF19 (PMID 32387340)
- CD36, CSRP2, MPPED2 (PMID 18191855)
- CDKN2A, MYCNOS, RB1 (PMID 19027819)
- CLIC3, KCNQ1, RASAL1 (PMID 30165855)
- FLG, IVL, KRT1 (PMID 28701262)
- IL1A, IL6, PDGFA (PMID 10731640)
- SNORD116-21, SNORD59A, SNORD59B (PMID 26248216)
- ACVR2B, BMP7 (PMID 14994273)
- ATM, CDK6 (PMID 24481588)
- BACH1, SNAI1 (PMID 33047385)
- BAX, TP53 (PMID 31016752)
- BMP4, CYP19A1 (PMID 26921789)
- CDKN1B, CDKN1C (PMID 22064387)
- COMT, NQO1 (PMID 18497090)
- CXCL12, EGR1 (PMID 17984146)
- DAB2, MIR3911 (PMID 28711546)
- IGF1, PTGS2 (PMID 17872375)
- INHBA, MSTN (PMID 21177794)
- MMP2, MMP9 (PMID 19956873)
- TGFB1, TGFBR2 (PMID 35028925)
- ABCC11 (PMID 18310281)
- ACP3 (PMID 12391264)
- AR (PMID 11867264)
- BCL2 (PMID 20945400)
- BNIP2 (PMID 9169520)
- CASP3 (PMID 23850738)
- CCL2 (PMID 23397585)
- CCNA2 (PMID 17622325)
- CCND1 (PMID 29654831)
- CDC20 (PMID 35429799)
- CYP1A1 (PMID 15157572)
- CYP1A2 (PMID 28357125)
- CYP7B1 (PMID 16630558)
- DHCR24 (PMID 18260696)
- EGFR (PMID 20005069)
- EP300 (PMID 30684530)
- ERBB4 (PMID 17872378)
- ESR1 (PMID 12746304)
- ESR2 (PMID 15130599)
- ESRRA (PMID 15968320)
- FLT1 (PMID 19828145)
- HNF4A (PMID 23184660)
- INSL3 (PMID 19428929)
- JAG1 (PMID 22989670)
- KMT5A (PMID 27114721)
- LAMP3 (PMID 20678512)
- MIR21 (PMID 19264808)
- MSH4 (PMID 23804311)
- NCOR2 (PMID 19432593)
- NFE2L2 (PMID 23492819)
- NUDT2 (PMID 20533549)
- PPARG (PMID 21632903)
- PTEN (PMID 21890461)
- RARB (PMID 23436777)
- SOD3 (PMID 25130429)
- SP1 (PMID 29783106)
- TET2 (PMID 32105160)
- TNFSF11 (PMID 27576059)
- WNT7A (PMID 16534752)

Estradiol affects the expression of mRNA:
- ACTBL2, ACYP1, ADGRA2, ADGRA3, ADHFE1, ADK, ADM, ADPRS, AGFG1, AGO1, AKAP11, AKT2, ALDH3B1, ALS2, AMOTL1, ANKMY2, ANPEP, ANTXR2, ARHGAP26, ARHGEF17, ARID4B, ARID5B, ARL6, ARVCF, ASMTL, ASPH, ASPN, ASTN2, ATE1, ATP8B1, AUP1, AXIN2, B3GNT2, BAG4, BCR, BICD2, BICRA, BIVM, BLZF1, BRIX1, BZW1, CACNA2D4, CAMSAP1, CAPRIN1, CARD6, CASP4, CCDC149, CCDC191, CCDC80, CCN1, CCNG2, CCP110, CD86, CDC14C, CDK13, CEP170, CHUK, CIRBP, CITED2, CITED4, CLIP4, CLMP, CMTM4, CMTM7, CNKSR3, CNN3, COL11A1, COL5A2, COMMD8, COPZ2, COQ8A, CORO6, CRCP, CSF3, CSNK1E, CSRP2, CST6, CTDSP2, CTIF, CXCL12, CXCL2, CXCL3, CXXC5, DAB1, DAB2, DCAF8, DCTPP1, DDAH1, DDAH2, DDX10, DLC1, DLL3, DNAAF4, DNAJC3, DNAJC5, DNAL4, DOCK7, DPP9, DSE, DVL1, DYNC2LI1, DYRK4, ECI2, EDEM3, EEPD1, EFNA4, EHBP1, EHMT1, EIF1AD, EIF2B3, EIF3F, ELOVL1, EMP1, ENAH, EPOR, ESRRA, ESYT3, ETAA1, ETHE1, EVC2, EVPLL, EXD3, FADD, FADS2, FAM107B, FAM151B, FAM162B, FAM199X, FAM86B1, FARSA, FAT3, FBLL1, FBN2, FBXO11, FBXO30, FBXO34, FBXO6, FCHSD1, FCRLB, FEM1B, FIGN, FMNL2, FOXI2, FOXK2, FOXP1, FRY, FTL, FUT8, GADD45A, GADD45G (PMID 22574217)
- GAL, GAS2L1, GATAD2A, GFOD2, GK, GLS, GLT8D2, GNG11, GNG8, GNL2, GPATCH4, GPC1, GREM1, GRIK2, GRIN3B, GSK3B, GSN, GSTO2, GTPBP3, H2AC8, H2AZ2, H2BC10, H2BC12, H2BC13, H2BC14, H2BC17, H2BC4, H2BC5, H2BC9, H6PD, HAUS2, HAUS3, HDAC11, HDAC7, HDAC8, HIPK1, HIVEP3, HMGN5, HMX2, HOPX, HOXD9, HPCAL1, HSP90AB1, HSP90AB5P, HSPA8, HSPB2, HTRA2, IFI16, IFT52, IFT56, IFT74, IFT81, IGBP1, IL18, IL4R, IMP3, IP6K2, IRAG1, ISYNA1, ITGA2, ITGB8, ITPR1, KCNQ5, KLC2, KLHL18, KLHL21, KLLN, KMT5C, KRCC1, KRR1, KRTAP1-3, KRTAP20-2, KRTAP3-1, L3MBTL1, LACTB, LARP1B, LARP4, LASP1, LBH, LIMA1, LINC00312, LIPA, LITAF, LMCD1, LMO2, LMOD1, LNP1, LOH12CR2, LRRC27, LRRFIP2, LRTOMT, LUM, LZTFL1, MACF1, MAP2K1, MAP3K8, MARK3, MDK, MED18, MED23, MEIS2, MEX3B, MID1, MKS1, MLLT3, MMAB, MMP14, MREG, MSMO1, MSRB1, MSRB2, MT1A, MT1B, MT1E, MT1H, MT1L, MTHFD1L, MTSS1, MYH10, MYO5A, MYOF, NABP1, NAMPT, NAV3, NBPF3, NECTIN2, NEDD4L, NEDD9, NEIL2, NEK4, NETO1, NFASC, NFATC4, NFE2, NIPAL2, NIPSNAP3B, NKX6-2, NLRX1, NNT, NOP53, NPIPB15, NPIPB7, NRIP3, NTN4, NUCB1, NUP43, NXT1, OBSL1, ODC1, OLR1 (PMID 22574217)
- OPA3, OR10G2, OR7E13P, ORAI1, ORC5, PALD1, PARP16, PARP3, PARP4, PAXIP1, PCDH9, PDE5A, PDK2, PERP, PFKFB2, PGRMC2, PHGDH, PHLDA2, PI3, PICALM, PID1, PKD1, PKIG, PLAT, PLAUR, PLEKHN1, PLXNB2, PNPLA2, PNRC1, POLM, PPM1F, PPM1M, PPP2R2A, PPP3R1, PPP6R1, PRAG1, PRAMEF5, PRDX1, PRNP, PRPF4, PRR16, PRRT2, PRRX2, PRSS35, PSORS1C1, PSPC1, PSTK, PTGS1, PTP4A1, PTP4A3, PTPN1, PTPN12, PTPN22, PTPRK, PTPRS, PVR, PWP2, PXDN, PXN, RAB40AL, RABEP2, RAMP1, RASA3, RASSF8, RBM3, RBMS3, RECQL, REP15, REST, RFX7, RILPL2, RIOX2, RLIM, RNF115, RNF185, ROR1, RORA, RPF2, RPGR, RPH3AL, RRP9, RSL24D1P3, RTL3, RWDD3, S100A16, S100A6, SDCCAG8, SEC62, SELENON, SELENOP, SELENOT, SENP7, SERPINA3, SESN1, SH3BP5L, SHROOM3, SIRT5, SIX5, SLC13A2, SLC16A5, SLC20A1, SLC25A19, SLC25A27, SLC26A2, SLC27A4, SLC38A11, SLC38A2, SLC38A4, SLC45A3, SLC52A2, SLC61A1, SLC66A3, SLC7A11, SLC9A1, SMIM10L2B, SMIM43, SNAI2, SPAG16, SPHK1, SPRY1, SQOR, SREK1, SREK1IP1, SRXN1, SSH2, SSH3, STARD7, STEAP2, STK24, STN1, STRIP2, STX1A, SVEP1, SYTL1, TAF13, TAF1A, TAGLN, TBC1D17, TBX3, TCEA3, TCEAL6, TENM2, TFPI, THBS2, TLE1, TLE4, TMEM198, TMEM203, TMEM209, TMEM38B (PMID 22574217)
- TMEM43, TMEM47, TNNC2, TOP1, TOX, TP53, TP53INP2, TPD52L1, TRIM3, TRIO, TRNP1, TRPV2, TSIX, TSPAN2, TSPOAP1, TTC8, TTL, TUB, TUBA1C, TUFT1, UBAP2L, UBL4A, UBQLN4, UBTD2, UHRF2, UNK, UPF2, USP12, VCL, VGLL3, VMA22, VPS18, WASF1, WDR5, WDR89, WIPI1, YAP1, YPEL2, YRDC, YWHAG, ZBTB22, ZBTB9, ZCCHC2, ZFP90, ZFP91, ZKSCAN8P1, ZNF226, ZNF281, ZNF395, ZNF430, ZNF469, ZNF503, ZNF567, ZNF610, ZNF616, ZNF641, ZNF658, ZNF672, ZNF687, ZNF700, ZNF773, ZNF776, ZNF793 (PMID 22574217)
- ABAT, ABCA3, ABCD3, ABLIM1, ADGRG1, AGT, AHNAK, AHNAK2, AKAP1, ALCAM, ALDH2, AP1G1, AQP3, ARL4C, ARL6IP5, ASAP2, BIRC3, BMP4, BMP5, BTBD3, C2CD2, CA12, CA2, CACNB4, CALB2, CAMK2G, CASP7, CCL16, CCL2, CCN2, CCN5, CD83, CDON, CEBPD, CERS6, CHRD, CLASP2, CLEC4M, CLTB, COL15A1, CPE, CRIP1, CRKL, CST5, CXADR, CXCL8, CYP19A1, DDIT4, DIO3, DNMBP, DUSP1, DYNC1I1, ECPAS, ELF1, ENC1, ENPP2, EPHA4, EPHX1, ERBB3, EVI2A, EXT2, F13A1, FGFR2, FHL2, FKBP4, FLRT1, FLRT2, FNBP1, FOXO1, FST, FZD2, FZD7, GABBR2, GALNT1, GAS1, GCH1, GLI2, GLYAT, GPR161, GPR176, GPRC5A, GRB10, GREB1, HAPLN1, HAS2, HSD17B3, IGFBP4, IGFBP5, IGFBP6, IGKV1OR15-118, IL11, IL15, IL24, IL32, IL7R, ISG20, JUND, KCNN4, KIAA1549L, KLF10, KLRC4, KRT15, KRT19, KRT75, LAMA4, LOX, LPAR1, LPL, MAP2K5, MDFIC, MMP12, MYO10, NAB2, NCF2, NEFH, NFIB, NFKBIA, NPR2, NREP, NRIP1, OLFM1, PALLD, PAPSS2, PDE4B, PDLIM3, PDZK1, PITX1, PKP2, PLAU, PLEC, PLIN2, PLK2, PLOD2, PMAIP1, PNP, PPP1R12A, PTGER3, PTGS2, PTPRU, RAB11FIP2, RAB36, RABGAP1L, RAI14, RASGRF1, RBP4, RGS13, RHOBTB3, RIPK2, RLN2, RNASE4 (PMID 14699072)
- RNF14, RPS6KA2, SAA1, SATB2, SCAF11, SERPINA1, SH3BGR, SLC27A2, SLC35E2A, SMAD3, SMOX, SOSTDC1, SOX9, ST3GAL1, STAM, STBD1, TACC1, TANK, TGFA, TGFB2, TGIF1, TGM2, TH, THY1, TIPARP, TMOD1, TNFRSF11B, TNIP1, TOB1, TPGS2, TRAF1, TRIB2, TSPAN5, TUBA4A, TWF2, UBE2L6, UNG, VPS8, WFS1, ZBTB5, ZFP36, ZNF185, ZNF79 (PMID 14699072)
- AIFM1, APAF1, AREG, BABAM2, BCL2L11, BIK, BIRC2, BIRC5, BTF3P12, CASP2, CASP5, CASP6, CCNB1, CCND3, CCNE2, CCNI, CDK10, CFLAR, CKLF, CLEC11A, E2F4, EIF2B1, EIF4E, FCMR, FIBP, GRB14, HMOX2, HRAS, IGF1, INSIG1, IRAK1, MAZ, MED6, MYB, MYC, MYCLP1, NOL3, PAFAH1B1, PIM1, PTAFR, RAB30, RAB32, RAN, SLC75A1, STK17A, TFAP2C, TGFB1, TGFBRAP1, TIE1, TRAF5 (PMID 21826169)
- ARHGDIB, BLNK, CA8, CAPN9, CCDC146, CCK, CD44, CD68, CLIC5, CTNND2, DUSP5, EDN2, FGF18, GOLT1A, INHBB, JAM2, KRT16P6, LAMA3, PHLDA1, SAMD11, SLC6A14, SPOCD1, SRGAP3, SVIL, TNS4 (PMID 25321415)
- BAX, BCL2, BCL2L1, CCND1, CDKN1A, FOS, TP53 (PMID 11896290)
- CXCR1, CXCR2, IL6R, IL6ST (PMID 19401270)
- ANKRD1, HEATR3, PSENEN (PMID 21632981)
- GABRA4, GABRA5, GABRP (PMID 16000229)
- CASP9, E2F3 (PMID 24481588)
- CCL13, CCL20 (PMID 25878060)
- DIRAS3, GXYLT2 (PMID 20106945)
- E2F2, ESR1 (PMID 28880708)
- IER3, TFF1 (PMID 15913882)
- ACTC1 (PMID 23184660)
- CCNA2 (PMID 19434490)
- CYP27B1 (PMID 17659868)
- EGR1 (PMID 23461915)
- HDAC2 (PMID 22952798)
- MMP2 (PMID 33631300)
- NUPR1 (PMID 23373633)
- OGG1 (PMID 22082530)
- SCNN1A (PMID 16555725)

Estradiol results in increased expression of protein:
- CABYR, CACNB2, EPS8, GK5, KIN, MAPK14, MIER1, PAK1, SMAD3, ZFR2, ZNF584 (PMID 33181973)
- CD55, GPX3, HPSE, IGF2, NNMT, PLA2G2A, RBP4, STC1 (PMID 18191855)
- ABCB1, ABCC1, ABCC2, CGA (PMID 19580841)
- CD44, ITGA2, ITGA3, ITGB1 (PMID 16912569)
- CDC25B, FOXM1, PLK1 (PMID 20208560)
- IGF1, MSI1, NES (PMID 27271280)
- CCNA2, CCNB1 (PMID 17445807)
- CCNE1, PCNA (PMID 26344002)
- CDKN1A, TP53 (PMID 18174961)
- CKS1B, SKP2 (PMID 23029392)
- CXCR4, SNAI2 (PMID 28844962)
- ESR1, FGF7 (PMID 14999240)
- GLS, PYCR1 (PMID 27514991)
- HIF1A, LDHA (PMID 37080528)
- NANOG, POU5F1 (PMID 23391485)
- NCOA1, TNFRSF11B (PMID 27576059)
- NFE2L1, NFE2L3 (PMID 25130429)
- PDCD4, PTEN (PMID 19264808)
- SERPINA6, SHBG (PMID 16551731)
- SNAI1, VIM (PMID 25690688)
- ABCG2 (PMID 16849015)
- AGER (PMID 15878629)
- AGR2 (PMID 20531310)
- AHR (PMID 19619570)
- ALPP (PMID 16053526)
- AR (PMID 15026081)
- ARTN (PMID 20305694)
- ATF3 (PMID 16516039)
- BCL2 (PMID 10455518)
- BCL2L1 (PMID 15969986)
- BIK (PMID 17638070)
- BIRC5 (PMID 33484789)
- BRCA1 (PMID 20631324)
- CALR (PMID 19460863)
- CCN2 (PMID 25616260)
- CCND1 (PMID 15297603)
- CDC25A (PMID 9705214)
- CDH2 (PMID 24997338)
- CDK4 (PMID 19361625)
- CFTR (PMID 15471937)
- CRP (PMID 12616983)
- CTSB (PMID 23219593)
- CTSD (PMID 15149724)
- CXADR (PMID 18618240)
- CXCL10 (PMID 15557169)
- CXCL12 (PMID 22549810)
- CYCS (PMID 18354059)
- CYP19A1 (PMID 18462857)
- CYP1A1 (PMID 28618207)
- CYP3A4 (PMID 15650019)
- DEK (PMID 23071688)
- E2F1 (PMID 14702633)
- ESR2 (PMID 14664715)
- ESRRA (PMID 20211987)
- EZH2 (PMID 25088689)
- EZR (PMID 15737688)
- FGF9 (PMID 12072406)
- FOS (PMID 15090535)
- GH1 (PMID 10843175)
- GPER1 (PMID 26253279)
- H2AX (PMID 16462019)
- IGFBP1 (PMID 17484513)
- IRS2 (PMID 15949379)
- JAG1 (PMID 22113133)
- JUN (PMID 17458902)
- KDR (PMID 25982407)
- KLK3 (PMID 15994348)
- MAPT (PMID 20579400)
- MDM2 (PMID 12168835)
- MMP14 (PMID 18829229)
- MMP2 (PMID 26407941)
- MMP9 (PMID 12948864)
- MTA3 (PMID 15955695)
- MYC (PMID 16327978)
- NCOA2 (PMID 16739346)
- NOS3 (PMID 15358673)
- ORAI1 (PMID 32844545)
- OVGP1 (PMID 15501902)
- PAWR (PMID 20945400)
- PGR (PMID 10376965)
- PRH2 (PMID 31771930)
- PRDX4 (PMID 18272409)
- PTGS2 (PMID 20951759)
- RACK1 (PMID 32328699)
- SASS6 (PMID 36384894)
- SERPINB9 (PMID 17237823)
- SIAH2 (PMID 18629630)
- SKIL (PMID 24308608)
- SLC2A1 (PMID 15350188)
- SOD2 (PMID 35747940)
- STAT1 (PMID 21185374)
- TFF1 (PMID 11580929)
- TP53BP1 (PMID 31939680)
- TRIM25 (PMID 19148513)
- TUBB3 (PMID 19466750)
- VDR (PMID 15930183)
- VEGFA (PMID 16299233)

Estradiol results in decreased expression of protein:
- ARRB2, CD44, CMPK2, DET1, ELP5, FOXJ3, GATB, GDAP1L1, GLRA4, ISYNA1, KRT40, MARCKS, MTFR1, NMT1, NR5A2, PDCD4, PPM1A, PRORP, SLC1A5, SLC43A2, SON, SPNS3, SRA1, TMEM132B, TMPRSS9, TNIP2 (PMID 33181973)
- FSHB, IGF1, IGFALS, IGFBP3, LHB (PMID 10843175)
- KCNG1, OLFM1, SLC7A4 (PMID 18191855)
- MMP2, MMP9, TIMP2 (PMID 19956873)
- CLDN4, CLDN8 (PMID 21761342)
- MAPK1, MAPK3 (PMID 12948864)
- NQO1, SOD3 (PMID 25130429)
- PROC, PROS1 (PMID 12730085)
- SNAI1, SNAI2 (PMID 15955695)
- ABCG2 (PMID 27036933)
- APOD (PMID 27163517)
- AR (PMID 18275596)
- BAX (PMID 15870704)
- BCL2 (PMID 20945400)
- CASP3 (PMID 23850738)
- CASP9 (PMID 24481588)
- CD82 (PMID 21685244)
- CDH1 (PMID 25690688)
- CDKN1A (PMID 12473173)
- COMT (PMID 35747940)
- CXCR1 (PMID 16517565)
- EDN1 (PMID 12385860)
- EGFR (PMID 20005069)
- ERBB2 (PMID 16488535)
- ESR1 (PMID 11867264)
- ESR2 (PMID 15118252)
- GLB1 (PMID 17075048)
- HSD11B2 (PMID 17515840)
- KRT18 (PMID 35044086)
- MBD4 (PMID 22952798)
- MLH1 (PMID 23804311)
- NCOA3 (PMID 16739346)
- NFE2L2 (PMID 23492819)
- PPARA (PMID 29134746)
- TET2 (PMID 32105160)
- TNF (PMID 20130130)
- TNFSF11 (PMID 27576059)

Estradiol results in increased activity of protein:
- E2F1, E2F7, FOXM1, SOX2, TFAP2C (PMID 27592001)
- ARAF, RAF1 (PMID 12432273)
- CAMK4, RELA (PMID 16413991)
- CASP8, CASP9 (PMID 19095654)
- CYP2C9, CYP2E1 (PMID 22837389)
- ESR1, ESR2 (PMID 11335189)
- JUN, SP1 (PMID 17088408)
- MAP2K1, SRC (PMID 15615701)
- ACO2 (PMID 18354059)
- ALPG (PMID 15993745)
- AR (PMID 11861974)
- CASP3 (PMID 16924424)
- CDK2 (PMID 8927716)
- CDK4 (PMID 9705214)
- CKB (PMID 16621514)
- CSNK2A1 (PMID 16901965)
- CYP19A1 (PMID 12839940)
- CYP1A1 (PMID 30779469)
- CYP1B1 (PMID 15157572)
- CYP27B1 (PMID 15795327)
- DIO3 (PMID 16935842)
- EGFR (PMID 15802018)
- GPER1 (PMID 19153601)
- KCNMA1 (PMID 18068743)
- MAPK1 (PMID 14710592)
- MAPK14 (PMID 15955695)
- MBD2 (PMID 30684530)
- MMP9 (PMID 31468104)
- MTOR (PMID 16024245)
- NCOA3 (PMID 28704378)
- NOS3 (PMID 15358673)
- NR1I2 (PMID 15650019)
- NR1I3 (PMID 28927721)
- NR5A1 (PMID 19549922)
- TERT (PMID 16327978)

Estradiol results in increased phosphorylation of protein:
- AKT1S1, ANLN, DPYSL2, EAPP, EBAG9, EPS15L1, G3BP1, LARP1, LMNA, MAP2K2, MAPT, OGFR, PRKAR1A, PXN, PYGO2, SCRIB, SUDS3, UNG (PMID 27026707)
- EIF4G1, RPS6, RPS6KB1 (PMID 16033851)
- CAV1, SRC (PMID 18296501)
- JUN, RAF1 (PMID 15930183)
- MAPK1, MAPK3 (PMID 15358673)
- MTOR, PRKCA (PMID 23000059)
- AKT1 (PMID 16168102)
- CDKN1B (PMID 23029392)
- DNM1L (PMID 34023961)
- EGFR (PMID 20005069)
- ELK1 (PMID 22453024)
- ESR1 (PMID 12441364)
- GSK3B (PMID 16076840)
- HSF1 (PMID 31614463)
- IGF1R (PMID 16024245)
- IRS1 (PMID 23933164)
- IRS2 (PMID 15949379)
- NCOA3 (PMID 17157789)
- PTK2 (PMID 12421874)
- RB1 (PMID 15297603)
- SHC1 (PMID 23094148)
- STAT1 (PMID 21185374)
- STAT3 (PMID 17336289)

Estradiol results in decreased phosphorylation of protein:
- CAD, CRMP1, DNMT1, EEF1B2, EFHD2, EIF3B, GIPC1, GTF2I, KPNA2, LMNB1, NPM1, RRN3, SNW1, SPTBN1, STMN1, TMPO, TRIM16, WWOX (PMID 27026707)
- MAPK1, MAPK3 (PMID 12967334)
- CDK2 (PMID 28880708)
- EIF4E (PMID 16033851)
- FOXO3 (PMID 24954032)
- IRS1 (PMID 15949379)
- SMAD3 (PMID 24308608)

Estradiol results in decreased activity of protein:
- SLC22A1, SLC22A3 (PMID 12110607)
- UGT1A1, UGT1A9 (PMID 15378558)
- ABCG2 (PMID 22581381)
- CASP3 (PMID 23850738)
- CASP7 (PMID 26470790)
- CASP8 (PMID 31278978)
- CCL2 (PMID 17006379)
- COMT (PMID 18192686)
- CYP1A1 (PMID 11358810)
- CYP1B1 (PMID 33814510)
- HSD3B1 (PMID 36374910)
- IL1B (PMID 22219637)
- LHB (PMID 31212720)
- MMP2 (PMID 36142876)
- MMP9 (PMID 21760532)
- PRKCA (PMID 8946564)
- SLC26A6 (PMID 35500753)
- SULT1E1 (PMID 16914110)

Estradiol results in increased secretion of protein:
- IGF1, IGFBP2 (PMID 15809018)
- MMP3, MMP7 (PMID 16009159)
- CTSD (PMID 2278856)
- CXCL12 (PMID 20549624)
- CXCL8 (PMID 19401270)
- EDN1 (PMID 21795739)
- IGF2 (PMID 16037384)
- IL6 (PMID 15983630)
- KLK3 (PMID 15950459)
- MMP9 (PMID 20951759)
- PLAT (PMID 3119194)
- PRL (PMID 17054466)
- PTHLH (PMID 9790998)
- TFF1 (PMID 8168101)
- VEGFA (PMID 17289903)

Estradiol binds to protein:
- MT-ATP6, BECN1 (PMID 21034808)
- ESR1, ESR2 (PMID 10964929)
- AHR (PMID 20436506)
- AR (PMID 14751673)
- CHRNA4 (PMID 11517245)
- CYP3A4 (PMID 9047321)
- ESRRG (PMID 22935422)
- GPER1 (PMID 25616260)
- HSD17B2 (PMID 21972996)
- SHBG (PMID 25349334)

Estradiol analog results in decreased expression of protein:
- BCL2, BCL2L1, BIRC2, BIRC3, BIRC7, CLU, HSPA1A, HSPB1, HSPD1, TNFRSF1A, XIAP (PMID 36460128)

Estradiol affects the localization of protein:
- ANP32A, APEX1 (PMID 36534342)
- BRCA1, CCND1 (PMID 16061635)
- CYCS (PMID 16924424)
- ESR1 (PMID 15947004)
- ESR2 (PMID 31945389)
- FOXO3 (PMID 26470790)
- MYC (PMID 16327978)
- NCOA3 (PMID 20079471)

Estradiol analog results in increased expression of protein:
- APAF1, BAX, CASP3, CASP8, CASP9, CAT, CDKN1B, CYCS, FADD, TNFRSF10B (PMID 36460128)

Estradiol affects the expression of protein:
- CXCR1, CXCR2, IL6R, IL6ST (PMID 19401270)
- E2F1, ESR1 (PMID 28880708)
- FSHB, LPO (PMID 16584521)
- ABCG2 (PMID 17823853)

Estradiol results in increased expression of mRNA alternative form:
- FGFR2, FGFR3 (PMID 14602803)
- CRHR1 (PMID 20702571)
- CXADR (PMID 18618240)
- CYP19A1 (PMID 18462857)
- ESR2 (PMID 16596234)
